EC 3.5.1.97: acyl-homoserine-lactone acylase (BRENDA) (part 1 of 2)
Reaction: an N-acyl-L-homoserine lactone + H2O = L-homoserine lactone + a carboxylate
Class: Hydrolases > Acting on carbon-nitrogen bonds, other than peptide bonds > In linear amides
Synonyms: acyl-homoserine lactone acylase, acyl-HSL acylase, AHL acylase, AHL amidase, AHL-acylase, AHL-lactonase, AiiA, AiiC, AiiD, AiiO, AmiE, auto-inducer inhibitor from Cyanobacteria, HacA, HacB, long-chain AHL acylase, More, N-acyl-homoserine lactone acylase, N-acylhomoserine lactone acylase, N-acylhomoserine lactone-acylase, PA0305, PA2385, PA2385 protein, PvdQ, QuiP, quorum quenching acylhomoserine lactone acylase, quorum-quenching AHL acylase, quorum-quenching enzyme, quorum-quenching N-acyl homoserine lactone acylase PvdQ

Huang, J.J.; Petersen, A.; Whiteley, M.; Leadbetter, J.R. Identification of QuiP, the product of gene PA1032, as the second acyl-homoserine lactone acylase of Pseudomonas aeruginosa PAO1 (2006), Appl. Environ. Microbiol., 72, 1190-1197.
Organisms: Pseudomonas aeruginosa
Substrates and products: N-acyl-(S)-homoserine lactone + H2O -> (S)-homoserine lactone + carboxylic acid (specificity for the degradation of long-acyl-chain acyl-homoserine-lactones)
Molecular weight: 90000 Da (SDS-PAGE, recombinant enzyme)
Cloning: expressed in Escherichia coli
Names used: acyl-homoserine lactone acylase; acyl-HSL acylase; PA2385; QuiP

Sio, C.F.; Otten, L.G.; Cool, R.H.; Diggle, S.P.; Braun, P.G.; Bos, R.; Daykin, M.; Camara, M.; Williams, P.; Quax, W.J. Quorum quenching by an N-acyl-homoserine lactone acylase from Pseudomonas aeruginosa PAO1 (2006), Infect. Immun., 74, 1673-1682.
Organisms: Pseudomonas aeruginosa
Protein: gene PA2385
Natural substrates and products: virulence of the opportunistic human pathogen is controlled by the N-acyl-homoserine lactone, AHL-dependent quorum-sensing system, the enzyme inactivates AHLs by hydrolysis of the carboxylic side chain with side chain ranging from 11 to 14 C-atoms with broad range specificity, addition of the purified enzyme to cell cultures results in complete inhibition of N-3-oxododecanoyl-(S)-homoserine lactone accumulation and production of the signal molecule 2-heptyl-3-hydroxy-4(1H)-quinolone, as well as reduced production of virulence factors elastase and procyanin; N-3-oxododecanoyl-(S)-homoserine lactone + H2O -> (S)-homoserine + 3-oxododecanoic acid; N-dodecanoyl-(S)-homoserine lactone + H2O -> (S)-homoserine + dodecanoic acid; N-tetradecanoyl-(S)-homoserine lactone + H2O -> (S)-homoserine + tetradecanoic acid; N-undecanoyl-(S)-homoserine lactone + H2O -> (S)-homoserine + undecanoic acid
Substrates and products: N-acyl-homoserine lactone substrate specificity, no activity with N-butanoyl-(S)-homoserine lactone, N-hexanoyl-(S)-homoserine lactone, and N-3-oxohexanoyl-(S)-homoserine lactone, overview; N-3-oxodecanoyl-(S)-homoserine lactone + H2O -> (S)-homoserine lactone + 3-oxodecanoic acid; N-heptanoyl-(S)-homoserine lactone + H2O -> (S)-homoserine + heptanoic acid; N-octanoyl-(S)-homoserine lactone + H2O -> (S)-homoserine + octanoic acid
pH optimum: 7.4 (assay at)
Temperature optimum: 30 °C (assay at)
Cloning: expression in Escherichia coli strain DH10B
Purification: recombinant enzyme from Escherichia coli strain DH10B by several chromatographic steps
Application: biotechnology (the enzyme is useful as a biosensor)
Names used: the enzyme belongs to the N-terminal nucleophile hydrolase superfamily; N-acyl-homoserine lactone acylase; PA2385 protein; quorum-quenching AHL acylase

Lin, Y.H.; Xu, J.L.; Hu, J.; Wang, L.H.; Ong, S.L.; Leadbetter, J.R.; Zhang, L.H. Acyl-homoserine lactone acylase from Ralstonia strain XJ12B represents a novel and potent class of quorum-quenching enzymes (2003), Mol. Microbiol., 47, 849-860.
Organisms: Ralstonia sp.
Protein: gene aiiD, isolated from a mixed-species biofilm
Natural substrates and products: N-acyl-(S)-homoserine lactone + H2O -> (S)-homoserine lactone + carboxylic acid (inactivation of N-acylhomoserine lactone signaling in regulation of infection and virulence functions)
Substrates and products: no activity with penicillin; N-3-oxodecanoyl-(S)-homoserine lactone + H2O -> (S)-homoserine lactone + 3-oxodecanoic acid (hydrolysis of the amide bond)
pH optimum: 7 (assay at)
Temperature optimum: 30 °C (assay at)
Cloning: gene aiiD, DNA and amino acid sequence determination and analysis, functional expression in Escherichia coli strain DH5alpha, expression of AiiD in Pseudomonas aeruginosa strain PAO1 without showing catalytic function, but reducing the ability of the bacterium to exhibit quorum-regulated swarming motility, the bacterium is attenuated in nematode killing
Application: biotechnology (the enzyme can be used in quenching quorum sensing)
Names used: acyl-homoserine lactone acylase; AHL-acylase; AiiD; the enzyme belongs to the quorum-quenching enzymes; quorum-quenching enzyme

Romero, M.; Diggle, S.P.; Heeb, S.; Camara, M.; Otero, A. Quorum quenching activity in Anabaena sp. PCC 7120: identification of AiiC, a novel AHL-acylase (2008), FEMS Microbiol. Lett., 280, 73-80.
Organisms: Anabaena sp.
Protein: strain PCC 7120, previously Nostoc sp.
Substrates and products: N-(3-hydroxybutyryl)-L-homoserine lactone + H2O -> ?; N-(3-hydroxydecanoyl)-L-homoserine lactone + H2O -> ?; N-(3-hydroxydodecanoyl)-L-homoserine lactone + H2O -> ?; N-(3-hydroxyhexanoyl)-L-homoserine lactone + H2O -> ?; N-(3-hydroxyoctanoyl)-L-homoserine lactone + H2O -> ?; N-(3-hydroxytetradecanoyl)-L-homoserine lactone + H2O -> ?; N-(3-oxobutyryl)-L-homoserine lactone + H2O -> ?; N-(3-oxodecanoyl)-L-homoserine lactone + H2O -> ?; N-(3-oxododecanoyl)-L-homoserine lactone + H2O -> ?; N-(3-oxohexanoyl)-L-homoserine lactone + H2O -> ?; N-(3-oxooctanoyl)-L-homoserine lactone + H2O -> ?; N-(3-oxotetradecanoyl)-L-homoserine lactone + H2O -> ?; N-acyl-(S)-homoserine lactone + H2O -> (S)-homoserine lactone + carboxylic acid; N-butyryl-L-homoserine lactone + H2O -> ?; N-decanoyl-L-homoserine lactone + H2O -> ?; N-dodecanoyl-L-homoserine lactone + H2O -> ?; N-hexanoyl-L-homoserine lactone + H2O -> ?; N-octanoyl-L-homoserine lactone + H2O -> ?; N-tetradecanoyl-L-homoserine lactone + H2O -> ?
Cloning: expressed in Escherichia coli
Names used: AHL-acylase; AiiC; auto-inducer inhibitor from Cyanobacteria

Shepherd, R.W.; Lindow, S.E. Two dissimilar N-acyl-homoserine lactone acylases of Pseudomonas syringae influence colony and biofilm morphology (2009), Appl. Environ. Microbiol., 75, 45-53.
Organisms: Pseudomonas syringae
Protein: pvdQ (Q4ZV08) (strain B728a, strain BHSL, strain HacA-, strain HacB-, strain HacA-B-)
Substrates and products: N-(3-oxohexanoyl)-DL-homoserine lactone + H2O -> homoserine lactone + 3-oxohexanoate (0.5 microM, assay at 28°C, pH 7.0, 1 h); N-(3-oxooctanoyl)-DL-homoserine lactone + H2O -> homoserine lactone + 3-oxooctanoate (0.5 microM, assay at 28°C, pH 7.0, 1 h); N-3-oxooctanoyl-DL-homoserine lactone + H2O -> homoserine lactone + 3-oxooctanoate (0.5 microM, assay at 28°C, pH 7.0, 3 h); N-butyryl homoserine lactone + H2O -> homoserine lactone + butanoate (0.5 microM, assay at 28°C, pH 7.0, 1 h); N-decanoyl-DL-homoserine lactone + H2O -> homoserine lactone + decanoate (0.5 microM, assay at 28°C, pH 7.0, 1 h); N-decanoyl-DL-homoserine lactone + H2O -> homoserine lactone + decanoate (0.5 microM, assay at 28°C, pH 7.0, 3 h); N-dodecanoyl-DL-homoserine lactone + H2O -> homoserine lactone + dodecanoate (0.5 microM, assay at 28°C, pH 7.0, 1 h); N-dodecanoyl-DL-homoserine lactone + H2O -> homoserine lactone + dodecanoate (0.5 microM, assay at 28°C, pH 7.0, 3 h); N-hexanoyl-DL-homoserine lactone + H2O -> homoserine lactone + hexanoate (0.5 microM, assay at 28°C, pH 7.0, 1 h); N-octanoyl-DL-homoserine lactone + H2O -> homoserine lactone + octanoate (0.5 microM, assay at 28°C, pH 7.0, 1 h); N-octanoyl-DL-homoserine lactone + H2O -> homoserine lactone + octanoate (0.5 microM, assay at 28°C, pH 7.0, 3 h)
Specific activity: 0.0019 µmol/min/mg (substrate N-butyryl homoserine lactone); 0.0049 µmol/min/mg (substrate N-(3-oxohexanoyl)-DL-homoserine lactone); 0.0276 µmol/min/mg (substrate N-hexanoyl-DL-homoserine lactone); 0.0406 µmol/min/mg (substrate N-decanoyl-DL-homoserine lactone); 0.0408 µmol/min/mg (substrate N-(3-oxooctanoyl)-DL-homoserine lactone); 0.0463 µmol/min/mg (substrate N-octanoyl-DL-homoserine lactone); 1100 µmol/min/mg (substrate N-3-oxooctanoyl-DL-homoserine lactone); 3200 µmol/min/mg (substrate N-octanoyl-DL-homoserine lactone); 3800 µmol/min/mg (substrate N-decanoyl-DL-homoserine lactone)
Subunits: dimer (alphabeta, 1 * 19000 + 1 * 60000, SDS-PAGE); dimer (alphabeta, 1 * 22000 + 1 * 600000, SDS-PAGE)
Molecular weight: 19000 Da (alphabeta, 1 * 19000 + 1 * 60000, SDS-PAGE); 22000 Da (alphabeta, 1 * 22000 + 1 * 600000, SDS-PAGE); 60000 Da (alphabeta, 1 * 19000 + 1 * 60000, SDS-PAGE); 600000 Da (alphabeta, 1 * 22000 + 1 * 600000, SDS-PAGE)
pH optimum: 7 (assay at)
Temperature optimum: 28 °C (assay at)
Cloning: expression in Escherichia coli
Application: fundamental roles in biofilm formation
Names used: HacA; HacB; N-acyl-homoserine lactone acylase

Morohoshi, T.; Nakazawa, S.; Ebata, A.; Kato, N.; Ikeda, T. Identification and characterization of N-acylhomoserine lactone-acylase from the fish intestinal Shewanella sp. strain MIB015 (2008), Biosci. Biotechnol. Biochem., 72, 1887-1893.
Organisms: Shewanella oneidensis MR-1, Shewanella sp. MIB015
Protein: aaiD (Q8EIC5) [Shewanella oneidensis MR-1]; aac (A9CPH6) [Shewanella sp. MIB015]
Substrates and products: N-butanoyl-L-homoserine lactone + H2O -> L-homoserine lactone + butanoate (10 microM, assay at 30°C, shaking, reaction stopped by incubation at 95°C for 5 min) [Shewanella sp. MIB015, Shewanella oneidensis MR-1]; N-decanoyl-L-homoserine lactone + H2O -> L-homoserine lactone + decanoate (10 microM, assay at 30°C, shaking, reaction stopped by incubation at 95°C for 5 min) [Shewanella sp. MIB015, Shewanella oneidensis MR-1]; N-dodecanoyl-L-homoserine lactone + H2O -> L-homoserine lactone + dodecanoate (10 microM, assay at 30°C, shaking, reaction stopped by incubation at 95°C for 5 min) [Shewanella sp. MIB015, Shewanella oneidensis MR-1]; N-hexanoyl-L-homoserine lactone + H2O -> L-homoserine lactone + hexanoate (10 microM, assay at 30°C, shaking, reaction stopped by incubation at 95°C for 5 min) [Shewanella sp. MIB015, Shewanella oneidensis MR-1]; N-octanoyl-L-homoserine lactone + H2O -> L-homoserine lactone + octanoate (10 microM, assay at 30°C, shaking, reaction stopped by incubation at 95°C for 5 min) [Shewanella sp. MIB015, Shewanella oneidensis MR-1]
Cloning: expression in Escherichia coli strain BL21 and in Vibrio anguillarum strain TB0008 [Shewanella sp. MIB015, Shewanella oneidensis MR-1]
Application: agriculture (effective in quenching quorum sensing of fish pathogens) [Shewanella oneidensis MR-1]; agriculture (may be used to degrade pathogenic biofilms in fish intestines) [Shewanella sp. MIB015]
Names used: N-acylhomoserine lactone-acylase [Shewanella sp. MIB015, Shewanella oneidensis MR-1]

Papaioannou, E.; Wahjudi, M.; Nadal-Jimenez, P.; Koch, G.; Setroikromo, R.; Quax, W.J. Quorum-quenching acylase reduces the virulence of Pseudomonas aeruginosa in a Caenorhabditis elegans infection model (2009), Antimicrob. Agents Chemother., 53, 4891-4897.
Organisms: Pseudomonas aeruginosa PAO1
Protein: the virulence of Pseudomonas aeruginosa PAO1 is analyzed in a Caenorhabditis elegans infection model
Substrates and products: N-3-oxododecanoyl-L-homoserine lactone + H2O -> L-homoserine lactone + 3-oxododecanoic acid
Function: physiological function (PvdQ functions as a quorum quencher in vitro. Purified PvdQ is added to Caenorhabditis elegans worms infected with wild-type PAO1 and this results in reduced pathogenicity and increases the life span of the nematodes. PvdQ might be a strong candidate for antibacterial therapy against Pseudomonas infections)
Source tissue: in the Caenorhabditis elegans infection model it is observed that larval stage 1 to 3 benefit much more from the protection by PvdQ than larval stage 4 worms
Variants: the strain PAO1-DELTApvd is shown to be more virulent than the wild-type strain, confirming the role of PvdQ as a virulence-reducing agent
Temperature optimum: 37 °C (assay at)
Purification: a two-step purification protocol, anion exchange chromatography and hydrophobic interaction chromatography
Names used: acyl-homoserine lactone acylase; AHL acylase; PvdQ

Chen, C.N.; Chen, C.J.; Liao, C.T.; Lee, C.Y. A probable aculeacin A acylase from the Ralstonia solanacearum GMI1000 is N-acyl-homoserine lactone acylase with quorum-quenching activity (2009), BMC Microbiol., 9, 89.
Organisms: Ralstonia solanacearum GMI1000
Protein: an important soil-borne plant pathogen with an extensive host range
Reaction and mechanism: an N-acyl-L-homoserine lactone + H2O = L-homoserine lactone + a carboxylate (AHL-acylase is a quorum quenching enzyme and degrades N-acylhomoserine lactones (AHLs) by removing the fatty acid side chain from the homoserine lactone ring of AHLs. This blocks AHL accumulation and pathogenic phenotypes in quorum sensing bacteria)
Substrates and products: a modified homoserine lactone-o-phthaldialdehyde (HSL-OPA) assay is used to quantify the recombinant AHL acylase activity. No activity is observed with short chain N-acylhomoserine lactones (AHLs), i.e. N-butanoyl-L-homoserine lactone, N-hexanoyl-L-homoserine, or N-(3-oxohexanoyl)-L-homoserine lactone. AHLs of more than ten carbon-acyl chains, i.e. N-decanoyl-L-homoserine lactone and N-dodecanoyl-L-homoserine lactone can not be determined due to their poor solubility; since the aac gene is predicted as a probable aculeacin A acylase aculeacin A is tested as substrate. The possible products i.e. palmatic acid is not found in the ESI-MS analysis; N-decanoyl-L-homoserine lactone + H2O -> L-homoserine lactone + decanoic acid; N-heptanoyl-L-homoserine lactone + H2O -> L-homoserine lactone + heptanoic acid (product: determined by ESI-MS analysis); N-octanoyl-L-homoserine lactone + H2O -> L-homoserine lactone + octanoic acid
Molecular weight: 88000 Da (SDS-PAGE, recombinant protein); 88650 Da (predicted molecular mass of the recombinant protein)
pH optimum: 7 (assay at)
Temperature optimum: 30 °C (assay at)
Cloning: cloned and expressed in Escherichia coli DH10B
Names used: AHL-acylase; N-acyl-homoserine lactone acylase (encoded by the aac gene, a probable aculeacin A aclyase is a N-acyl-homoserine lactone acylase with quorum-quenching activity)

Bokhove, M.; Nadal Jimenez, P.; Quax, W.J.; Dijkstra, B.W. The quorum-quenching N-acyl homoserine lactone acylase PvdQ is an Ntn-hydrolase with an unusual substrate-binding pocket (2010), Proc. Natl. Acad. Sci. USA, 107, 686-691.
Organisms: Pseudomonas aeruginosa
Protein: pvdQ (Q9I194)
Substrates and products: N-3-oxodecanoyl-L-homoserine lactone + H2O -> L-homoserine lactone + 3-oxodecanoic acid
Crystal structure: 1.8 A resolution. PvdQ has a typical alpha/beta heterodimeric Ntn-hydrolase fold. It has a large, hydrophobic binding pocket, ideally suited to recognize C12 fatty acid-like chains of N-acylhomoserine lactones. Binding of a C12 fatty acid or a 3-oxo-C12 fatty acid induces subtle conformational changes to accommodate the aliphatic chain. PvdQ is the first structurally characterized Ntn-hydrolase within this family to have any disulfide bridges. The disulfides are located in both the alpha- and beta-chain on the periphery of the protein
Cloning: cloned and overexpressed
Names used: AHL acylase; PvdQ; quorum-quenching N-acyl homoserine lactone acylase PvdQ

Chan, K.G.; Wong, C.S.; Yin, W.F.; Sam, C.K.; Koh, C.L. Rapid degradation of N-3-oxo-acylhomoserine lactones by a Bacillus cereus isolate from Malaysian rainforest soil (2010), Antonie van Leeuwenhoek, 98, 299-305.
Organisms: Bacillus cereus, Bacillus cereus KM1S
Substrates and products: N-(3-oxohexanoyl)-L-homoserine lactone + H2O -> homoserine lactone + 3-oxohexanoate (rapid degradation (more than 40% after 15 min)) [Bacillus cereus, Bacillus cereus KM1S]; N-(3-oxooctanoyl)-L-homoserine lactone + H2O -> homoserine lactone + 3-oxooctanoate (rapid degradation (more than 40% after 15 min, completely degraded after 120 min)) [Bacillus cereus, Bacillus cereus KM1S]
Cloning: expressed in Escherichia coli DH5alpha cells [Bacillus cereus]
Names used: AHL acylase [Bacillus cereus]; N-acyl-homoserine lactone acylase [Bacillus cereus]

Wahjudi, M.; Papaioannou, E.; Hendrawati, O.; van Assen, A.H.; van Merkerk, R.; Cool, R.H.; Poelarends, G.J.; Quax, W.J. PA0305 of Pseudomonas aeruginosa is a quorum quenching acylhomoserine lactone acylase belonging to the Ntn hydrolase superfamily (2011), Microbiology, 157, 2042-2055.
Organisms: Pseudomonas aeruginosa
Substrates and products: no activity towards N-butanoyl-DL-homoserine lactone; PA0305 degrades N-acyl-homoserine lactones with acyl side chains ranging in length from 6 to 14 carbons; N-(3-oxodecanoyl)-L-homoserine lactone + H2O -> L-homoserine lactone + 3-oxodecanoate; N-(3-oxododecanoyl)-L-homoserine lactone + H2O -> L-homoserine lactone + 3-oxododecanoate; N-(3-oxohexanoyl)-L-homoserine lactone + H2O -> L-homoserine lactone + 3-oxohexanoate; N-(3-oxooctanoyl)-L-homoserine lactone + H2O -> L-homoserine lactone + 3-oxooctanoate; N-(3-oxotetradecanoyl)-L-homoserine lactone + H2O -> L-homoserine lactone + 3-oxotetradecanoate; N-acyl-(S)-homoserine lactone + H2O -> (S)-homoserine lactone + carboxylic acid; N-decanoyl-DL-homoserine lactone + H2O -> DL-homoserine lactone + decanoate; N-dodecanoyl-DL-homoserine lactone + H2O -> DL-homoserine lactone + dodecanoate; N-heptanoyl-DL-homoserine lactone + H2O -> DL-homoserine lactone + heptanoate; N-octanoyl-DL-homoserine lactone + H2O -> DL-homoserine lactone + octanoate; N-octanoyl-L-homoserine lactone + H2O -> L-homoserine lactone + octanoate; N-tetradecanoyl-DL-homoserine lactone + H2O -> DL-homoserine lactone + tetradecanoate
kcat/KM: 1.4 mM-1 s-1 for N-octanoyl-L-homoserine lactone (in 0.1 M phosphate buffer pH 7.4, at 30°C); 78 mM-1 s-1 for N-(3-oxododecanoyl)-L-homoserine lactone (in 0.1 M phosphate buffer pH 7.4, at 30°C)
Subunits: heterodimer (1 * 26000 (C-terminally processed alpha-subunit) + 1 * 60000 (beta-subunit), SDS-PAGE)
Molecular weight: 26000 Da (1 * 26000 (C-terminally processed alpha-subunit) + 1 * 60000 (beta-subunit), SDS-PAGE); 60000 Da (1 * 26000 (C-terminally processed alpha-subunit) + 1 * 60000 (beta-subunit), SDS-PAGE)
Cloning: expressed in Escherichia coli Origami cells
Purification: Ni-NTA agarose column chromatography
Names used: AHL acylase; HacB; PA0305; quorum quenching acylhomoserine lactone acylase

Ochiai, S.; Yasumoto, S.; Morohoshi, T.; Ikeda, T. AmiE, a novel N-acylhomoserine lactone acylase belonging to the amidase family, from the activated sludge isolate Acinetobacter sp. Ooi24 (2014), Appl. Environ. Microbiol., 80, 6919-6925.
Organisms: Acinetobacter sp.
Protein: A0A077JIE7 (activated-sludge isolate, gene amiE)
Natural substrates and products: the enzyme shows a high level of degrading activity against N-acyl-L-homoserine lactones with long acyl chains but no activity against N-acyl-L-homoserine lactones with acyl chains shorter than eight carbons
Function: evolution (the enzyme belongs to the amidase family. AmiE shows homology with a member of the amidases (EC 3.5.1.4) but not with any known AHL acylase enzymes. An amino acid sequence of AmiE from Ooi24 shows greater than 99% identities with uncharacterized proteins from Acinetobacter ursingii CIP 107286 and Acinetobacter sp. strain CIP 102129, but it is not found in the draft or complete genome sequences of other Acinetobacter strains. Phylogenetic relationship between AmiE and known AHL acylases and phylogenetic tree); physiological function (the enzyme hydrolyzes the amide bond of N-acyl-L-homoserine lactones, quorum-sensing signal molecules. The recombinant enzyme in Pseudomonas aeruginosa PAO1 reduces N-acyl-L-homoserine lactone accumulation and elastase activity, which are regulated by AHL-mediated quorum sensing)
pH optimum: 7.4 (assay at)
Temperature optimum: 30 °C (assay at)
Cloning: gene amiE, from genomic library, DNA and amino acid sequence determination and analysis, phylogenetic tree, sequence comparisons, amiE is transferred by a putative transposon, cloning in Escherichia coli strain DHalpha, recombinant expression in Pseudomonas aeruginosa strain PAO1 leading to reduced N-acyl-L-homoserine lactone accumulation and elastase activity
Names used: AHL acylase; AmiE; long-chain AHL acylase; N-acylhomoserine lactone acylase

Utari, P.; Setroikromo, R.; Melgert, B.; Quax, W. PvdQ quorum quenching acylase attenuates Pseudomonas aeruginosa virulence in a mouse model of pulmonary infection (2018), Front. Cell. Infect. Microbiol., 8, 119 .
Organisms: Pseudomonas aeruginosa, Pseudomonas aeruginosa DSM 22644
Protein: pvdQ (Q9I194) [Pseudomonas aeruginosa, Pseudomonas aeruginosa DSM 22644]
Substrates and products: N-3-oxododecanoyl-L-homoserine lactone + H2O -> L-homoserine lactone + 3-oxododecanoic acid [Pseudomonas aeruginosa, Pseudomonas aeruginosa DSM 22644]
Application: drug development (therapeutic efficacy of PvdQ acylase as a quorum quenching agent during Pseudomonas aeruginosa infection (mouse model of pulmonary Pseudomonas aeruginosa infection)) [Pseudomonas aeruginosa]; medicine (therapeutic efficacy of PvdQ acylase as a quorum quenching agent during Pseudomonas aeruginosa infection (mouse model of pulmonary Pseudomonas aeruginosa infection)) [Pseudomonas aeruginosa]; pharmacology (therapeutic efficacy of PvdQ acylase as a quorum quenching agent during Pseudomonas aeruginosa infection (mouse model of pulmonary Pseudomonas aeruginosa infection)) [Pseudomonas aeruginosa]
Names used: PvdQ acylase [Pseudomonas aeruginosa]

Utari, P.; Vogel, J.; Quax, W. Deciphering physiological functions of AHL quorum quenching acylases (2017), Front. Microbiol., 8, 1123 .
Organisms: Acinetobacter sp. Ooi24, Agrobacterium tumefaciens, Brucella melitensis, Comamonas sp. D1, Deinococcus radiodurans, Kluyvera cryocrescens, Nostoc sp. PCC 7120 = FACHB-418, Pectobacterium atrosepticum, Pseudomonas syringae, Pseudomonas syringae B728a, Ralstonia mannitolilytica, Ralstonia mannitolilytica SDV, Ralstonia sp. XJ12B, Rhodococcus erythropolis, Rhodococcus erythropolis W2, Shewanella sp., Tenacibaculum maritimum, Tenacibaculum maritimum NCIMB 2154(T), Variovorax paradoxus, Variovorax paradoxus VAI-C, Pseudomonas aeruginosa, Pseudomonas aeruginosa DSM 22644, Ralstonia solanacearum, Streptomyces sp. M664, [Ochrobactrum] quorumnocens
Protein: A0A077JIE7 [Acinetobacter sp. Ooi24]; pvdQ (Q9I194), quiP (Q9I4U2) [Pseudomonas aeruginosa, Pseudomonas aeruginosa DSM 22644]; aac (Q8XWC7) [Ralstonia solanacearum]; ahlM (Q50H45) [Streptomyces sp. M664]; F3W84_07555 (D8X182) [[Ochrobactrum] quorumnocens]
Substrates and products: N-3-oxobutanoyl-L-homoserine lactone + H2O -> L-homoserine lactone + 3-oxobutanoic acid [Nostoc sp. PCC 7120 = FACHB-418, [Ochrobactrum] quorumnocens, Comamonas sp. D1]; N-3-oxodecanoyl-L-homoserine lactone + H2O -> L-homoserine lactone + 3-oxodecanoic acid [Pseudomonas syringae, Agrobacterium tumefaciens, Deinococcus radiodurans, Shewanella sp., Nostoc sp. PCC 7120 = FACHB-418, Pseudomonas aeruginosa, [Ochrobactrum] quorumnocens, Ralstonia solanacearum, Comamonas sp. D1, Ralstonia mannitolilytica, Ralstonia sp. XJ12B, Pseudomonas aeruginosa DSM 22644, Pseudomonas syringae B728a, Ralstonia mannitolilytica SDV]; N-3-oxododecanoyl-L-homoserine lactone + H2O -> L-homoserine lactone + 3-oxododecanoic acid [Pseudomonas syringae, Agrobacterium tumefaciens, Deinococcus radiodurans, Shewanella sp., Brucella melitensis, Nostoc sp. PCC 7120 = FACHB-418, Pseudomonas aeruginosa, Acinetobacter sp. Ooi24, [Ochrobactrum] quorumnocens, Comamonas sp. D1, Ralstonia sp. XJ12B, Pseudomonas aeruginosa DSM 22644, Pseudomonas syringae B728a]; N-3-oxoheptanoyl-L-homoserine lactone + H2O -> L-homoserine lactone + 3-oxoheptanoic acid [Pseudomonas aeruginosa, Pseudomonas aeruginosa DSM 22644]; N-3-oxohexanoyl-L-homoserine lactone + H2O -> L-homoserine lactone + 3-oxohexanoic acid [Rhodococcus erythropolis, Pseudomonas syringae, Agrobacterium tumefaciens, Kluyvera cryocrescens, Variovorax paradoxus, Nostoc sp. PCC 7120 = FACHB-418, [Ochrobactrum] quorumnocens, Comamonas sp. D1, Rhodococcus erythropolis W2, Pseudomonas syringae B728a, Variovorax paradoxus VAI-C]; N-3-oxooctanoyl-L-homoserine lactone + H2O -> L-homoserine lactone + 3-oxooctanoic acid [Rhodococcus erythropolis, Pseudomonas syringae, Agrobacterium tumefaciens, Deinococcus radiodurans, Kluyvera cryocrescens, Shewanella sp., Nostoc sp. PCC 7120 = FACHB-418, [Ochrobactrum] quorumnocens, Pseudomonas aeruginosa, Ralstonia solanacearum, Comamonas sp. D1, Ralstonia sp. XJ12B, Rhodococcus erythropolis W2, Pseudomonas aeruginosa DSM 22644]; N-3-oxotetradecanoyl-L-homoserine lactone + H2O -> L-homoserine lactone + 3-oxotetradecanoic acid [Deinococcus radiodurans, Pseudomonas aeruginosa, [Ochrobactrum] quorumnocens, Comamonas sp. D1, Pseudomonas aeruginosa DSM 22644]; N-butanoyl-L-homoserine lactone + H2O -> L-homoserine lactone + butanoic acid [Rhodococcus erythropolis]; N-butyryl-L-homoserine lactone + H2O -> L-homoserine lactone + butyric acid [Variovorax paradoxus, Variovorax paradoxus VAI-C]; N-decanoyl-L-homoserine lactone + H2O -> L-homoserine lactone + decanoic acid [Pseudomonas aeruginosa, Rhodococcus erythropolis, Pseudomonas syringae, Shewanella sp., Variovorax paradoxus, Pectobacterium atrosepticum, Streptomyces sp. M664, Tenacibaculum maritimum, Rhodococcus erythropolis W2, Tenacibaculum maritimum NCIMB 2154(T), Pseudomonas syringae B728a, Variovorax paradoxus VAI-C]; N-dodecanoyl-L-homoserine lactone + H2O -> L-homoserine lactone + dodecanoic acid [Pseudomonas aeruginosa, Pseudomonas syringae, Shewanella sp., Variovorax paradoxus, Brucella melitensis, Pectobacterium atrosepticum, Streptomyces sp. M664, Pseudomonas syringae B728a, Variovorax paradoxus VAI-C]; N-heptanoyl-L-homoserine lactone + H2O -> L-homoserine lactone + heptanoic acid [Rhodococcus erythropolis, Ralstonia solanacearum, Rhodococcus erythropolis W2]; N-hexanoyl-L-homoserine lactone + H2O -> L-homoserine lactone + hexanoic acid [Pseudomonas aeruginosa, Rhodococcus erythropolis, Variovorax paradoxus]; N-octanoyl-L-homoserine lactone + H2O -> L-homoserine lactone + octanoic acid [Pseudomonas aeruginosa, Rhodococcus erythropolis, Shewanella sp., Variovorax paradoxus, Ralstonia solanacearum, Streptomyces sp. M664, Rhodococcus erythropolis W2, Variovorax paradoxus VAI-C]; N-octanoyl-L-homoserine lactone + H2O -> L-homoserine lactone + N-octanoic acid [Pseudomonas syringae]; N-tetradecanoyl-L-homoserine lactone + H2O -> L-homoserine lactone + tetradecanoic acid [Pseudomonas aeruginosa, Shewanella sp., Variovorax paradoxus]
Localisation: cytoplasm [[Ochrobactrum] quorumnocens]; extracellular [Pseudomonas syringae, Streptomyces sp. M664]
Names used: AAC [Ralstonia solanacearum]; AHL-acylase [Pseudomonas aeruginosa, Rhodococcus erythropolis, Pseudomonas syringae, Deinococcus radiodurans, Kluyvera cryocrescens, Shewanella sp., Variovorax paradoxus, Pectobacterium atrosepticum, [Ochrobactrum] quorumnocens, Ralstonia solanacearum, Streptomyces sp. M664, Ralstonia mannitolilytica, Ralstonia sp. XJ12B, Tenacibaculum maritimum]; AhlM [Streptomyces sp. M664]; AIBP [Brucella melitensis]; AiiC [Nostoc sp. PCC 7120 = FACHB-418]; AiiD [Ralstonia sp. XJ12B]; AiiO [[Ochrobactrum] quorumnocens]; AmiE [Acinetobacter sp. Ooi24]; AtPVA [Agrobacterium tumefaciens]; HacA [Pseudomonas syringae]; HacB [Pseudomonas aeruginosa, Pseudomonas syringae]; KcPGA [Kluyvera cryocrescens]; PaPVA [Pectobacterium atrosepticum]; PvdQ [Pseudomonas aeruginosa]; QqaR [Deinococcus radiodurans]; QuiP [Pseudomonas aeruginosa]; SlPVA [Tenacibaculum maritimum]

Kusada, H.; Tamaki, H.; Kamagata, Y.; Hanada, S.; Kimura, N. A novel quorum-quenching N-acylhomoserine lactone acylase from Acidovorax sp. strain MR-S7 mediates antibiotic resistance (2017), Appl. Environ. Microbiol., 83, e00080-17 .
Organisms: Acidovorax sp. MR-S7
Protein: isolated from activated sludge in a penicillin G production wastewater treatment system
Natural substrates and products: enzyme MacQ has the bifunctional capacity to degrade both AHL and beta-lactam antibiotics by deacylation activity (cf. EC 3.5.2.6). MacQ is able to inactivate a variety of beta-lactams, including penicillin derivatives (penicillin G, ampicillin, amoxicillin, and carbenicillin) and cephalosporin derivatives (cephalexin and cefadroxil)
Substrates and products: the enzyme is also active with substrate penicillin G and able to inactivate a variety of beta-lactams, including penicillin derivatives (penicillin G, ampicillin, amoxicillin, and carbenicillin) and cephalosporin derivatives (cephalexin and cefadroxil). Enzyme reaction metabolites identification using gas chromatography. MacQ show a much broader substrate specificity than two AHL acylases (AhlM and KcPGA) known to degrade penicillin G, overview; N-3-oxo-decanoyl-L-homoserine lactone + H2O -> L-homoserine lactone + 3-oxodecanoate; N-3-oxo-dodecanoyl-L-homoserine lactone + H2O -> L-homoserine lactone + 3-oxododecanoate; N-3-oxo-hexanoyl-L-homoserine lactone + H2O -> L-homoserine lactone + 3-oxohexanoate; N-3-oxo-octanoyl-L-homoserine lactone + H2O -> L-homoserine lactone + 3-oxo-octanoate; N-3-oxo-tetradecanoyl-L-homoserine lactone + H2O -> L-homoserine lactone + 3-oxotetradecanoate; N-decanoyl-L-homoserine lactone + H2O -> L-homoserine lactone + decanoate; N-dodecanoyl-L-homoserine lactone + H2O -> L-homoserine lactone + dodecanoate; N-hexanoyl-L-homoserine lactone + H2O -> L-homoserine lactone + hexanoate; N-octanoyl-L-homoserine lactone + H2O -> L-homoserine lactone + octanoate
Function: physiological function (MacQ is a bifunctional enzyme that confers both quorum quenching and antibiotic resistance on strain MRS7. Enzyme N-acylhomoserine lactone acylase (AHL acylase) is responsible for disrupting cell-cell communication (quorum sensing) in bacteria. AHL-mediated virulence factor production in a plant pathogen, Pectobacterium carotovorum, is dramatically attenuated by coculture with MacQ-overexpressing Escherichia coli Origami 2(DE3), whereas Escherichia coli with an empty vector is unable to quench the pathogenicity. MacQ acts as a quorum-quenching enzyme and disrupts the quorum-sensing system in the pathogen. Recombinant MacQ confers multiple beta-lactam antibiotic resistance on an Escherichia coli host strain by hydrolyzing beta-lactam antibiotics)
Localisation: extracellular (the first 24 residues of MacQ are predicted to be a signal sequence)
Variants: AHL-mediated virulence factor production in a plant pathogen, Pectobacterium carotovorum, is dramatically attenuated by coculture with MacQ-overexpressing Escherichia coli Origami 2(DE3), whereas Escherichia coli with an empty vector is unable to quench the pathogenicity
Subunits: heterodimer (1 * 20000, alpha-subunit, + 1 * 62000, beta-subunit, SDS-PAGE, recombinant enzyme)
Molecular weight: 84000 Da (sequence calculation)
pH optimum: 7.5 (assay at)
Temperature optimum: 30 °C (assay at)
Cloning: gene macQ, DNA and amino acid sequence determination and analysis, sequence comparisons and phylogenetic and analysis and tree, recombinant expression of His-tagged enzyme in Escherichia coli strain Origami 2(DE3). Recombinant plasmid (pMQ28) confers 2 to 16fold higher MIC values toward all six beta-lactam antibiotics in Escherichia coli Origami 2(DE3) than the strain with a control vector. This indicates that MacQ confers multiple beta-lactam antibiotic resistance on a host strain by hydrolyzing beta-lactam antibiotics
Purification: gene macQ, recombinant His-tagged enzyme from Escherichia coli strain Origami 2(DE3) by nickel affinity chromatography
Names used: AHL acylase; MacQ; also see for EC 3.5.2.6; N-acylhomoserine lactone acylase